Reaction: H(+) (MNXM1) + a [protein]-O-phospho-L-serine (MNXM21335) + H2O (WATER) = Protein-L-serines (MNXM680861) + phosphate (MNXM9)
Mass and charge balanced.

The same reaction in each source database:
- ModelSEED: H2O + Protein-Phosphoserines = Phosphate + Protein-L-serines

Names: protein-serine-phosphatase; RXN-9920.c
EC numbers: 3.1.3.-
Source identifiers: ModelSEED rxn25937
MetaNetX MNXR177606
